Organism: Homo sapiens
Category: Metabolite Pathway / Metabolic

Compounds and other labels in the diagram
Amino acids; Protein

Pathway: F-652 Drug Metabolism (SMP0130174)